One subsystem of Published model mus_musculus, a genome-scale metabolic model of an organism that the file does not name: 1 reaction.
The model file names no subsystems; reactions are grouped by the subsystem or pathway that their identifiers have in BiGG, VMH, KEGG or MetaCyc, so a group may be only a fragment of its pathway.

reaction | equation | compartment | EC | gene rule | PMID
Sedoheptulose 1,7-bisphosphate D-glyceraldehyde-3-phosphate-lyase | Glycerone phosphate + D-Erythrose 4-phosphate => D-Sedoheptulose 1,7-bisphosphate | cytosol | - | - | -

Subsystem: Carbon fixation in photosynthetic organisms